Category: Taste 2 receptors
Organism: Homo sapiens
Source: scConnect, family

Members (25):
- TAS2R1, TAS2R10, TAS2R13, TAS2R14, TAS2R16, TAS2R19, TAS2R20, TAS2R3, TAS2R30, TAS2R31, TAS2R38, TAS2R39, TAS2R4, TAS2R40, TAS2R41, TAS2R42, TAS2R43, TAS2R45, TAS2R46, TAS2R5, TAS2R50, TAS2R60, TAS2R7, TAS2R8, TAS2R9